Gene expression and metabolite change in the biosynthetic pathway of arbutin in suspension cells treated with 0
Integrated Metabolomics and Transcriptomics Analyses of the Biosynthesis of Arbutin and 6′-O-Caffeoylarbutin in Vaccinium dunalianum Cell Suspension Cultures Fed with Hydroquinone. Churan Li, et al. Int J Mol Sci. 2024 Jul;25(14). PMC11277349, F4

Gene expression and metabolite change in the biosynthetic pathway of arbutin in suspension cells treated with 0.5 mmol·L−1 HQ for 12 h
